A biochemical reaction

## Equation
L-Fucose <=> L-Fuculose

## Compounds
* L-Fucose (C01019, C6H12O5)
* L-Fuculose (C01721, C6H12O5)

## Substrate-product pairs
* L-Fucose / L-Fuculose (RC00434)

## Pathways
* Fructose and mannose metabolism (map00051)
* Metabolic pathways (map01100)
* Microbial metabolism in diverse environments (map01120)

Name of this reaction: L-fucose aldose-ketose-isomerase
KEGG reaction R03163

## Enzymes
* L-fucose isomerase (EC 5.3.1.25)
* D-arabinose isomerase (EC 5.3.1.3)

## Orthologs
* L-fucose/D-arabinose isomerase (fucI, K01818): E. coli fucI

## Cross-references
* RHEA: 17236
